Curated chemical-gene interactions, Comparative Toxicogenomics Database
Organism: Rattus norvegicus

The compound results in increased expression of mRNA:
- Cyp1b1, Jup, Nfe2l2, Nqo1 (PMID 20951181)
- Cyp1a1 (PMID 15001395)

The compound results in increased expression of protein:
- Cyp1a1, Cyp1b1 (PMID 20951181)

The compound results in increased activity of protein:
- Cyp1a1 (PMID 18493746)

Interactions in context:
- AHR mutant form inhibits the reaction [the compound results in increased expression of CYP1A1 protein] (PMID 20951181)
- AHR mutant form inhibits the reaction [the compound results in increased expression of CYP1B1 protein] (PMID 20951181)
- the compound binds to and results in increased activity of AHR protein (PMID 20634293)
- the compound promotes the reaction [AHR protein binds to ARNT protein] (PMID 20951181)
- the compound promotes the reaction [AHR protein binds to CYP1A1 promoter] (PMID 20951181)
- the compound results in increased localization of and results in increased degradation of AHR protein (PMID 20951181)
- the compound inhibits the reaction [Tetrachlorodibenzodioxin results in increased activity of CYP1A1 protein] (PMID 18493746)

Compound: indirubin (MeSH C027185)
